Regulon: HcpR regulon
Species: Geobacter sp. M21
Database: RegPrecise 3
Biological process: Nitrosative stress response
Effector: Nitric oxide
Regulator family: CRP
Regulator locus tag: GM21_3468
Regulog: HcpR - Desulfuromonadales
Regulator type: Transcription factor
Regulation mode: activator
Size: 9 genes in 6 operons
Method: comparative genomics reconstruction; positions are relative to the first gene's start codon

Regulated operons:
Operon ygbA-frdX1
  Site: TCTTGACTTTGGTCATGA at -39 (score 5.2)
  ygbA (GM21_0136): hypothetical protein involved in nitrosative stress
  frdX1 (GM21_0137): Ferredoxin fused to uncharacterized domain
Operon COG1917
  Site: GATTGACTTGCATCAATT at -83 (score 4.4)
  COG1917 (GM21_0411): hypothetical protein
Operon dnrN
  Site: TCTTGACCTGGATCATGA at -123 (score 5.2)
  dnrN (GM21_3032): Nitric oxide-dependent regulator DnrN or NorA
Operon SSF140683-frdX2-COG3945
  Site: TTTTGACCCATGTCATAA at -76 (score 5.1)
  SSF140683 (GM21_1234): SP0561-like superfamily hypothetical protein
  frdX2 (GM21_1233): Ferredoxin fused to uncharacterized domain
  COG3945 (GM21_1232): Hemerythrin HHE cation binding domain hypothetical protein
Operon PF02085
  Site: CCTTGACTTTGGTCAAGG at -117 (score 5.4)
  PF02085 (GM21_4043): cytochrome c family protein, putative
Operon hcp
  Site: TTATGACTTAGGTCAAGG at -117 (score 5.4)
  hcp (GM21_3228): Hydroxylamine reductase (EC 1.7.-.-)
